Caption: . P(3HB) biosynthesis from glucose in R. eutropha H16G through an integrated pathway with the ED pathway and CBB cycle.
Paper: New Insight into the Role of the Calvin Cycle: Reutilization of CO2 Emitted through Sugar Degradation. Rie Shimizu, et al. Sci Rep. 2015;5:11617. PMC4486974, F3
Pathway figure: New Insight into the Role of the Calvin Cycle: Reutilization of CO2 Emitted through Sugar Degradation
